Ortholog: cysteine-rich motor neuron 1 protein
KEGG ortholog K24518
Symbol: CRIM1

Functional classification:
  KEGG Orthology (KO) > Brite Hierarchies > Protein families: signaling and cellular processes > Domain-containing proteins not elsewhere classified
  Domain-containing proteins not elsewhere classified > Von Willebrand domain-containing proteins > VWC domain-containing proteins

Genes in model organisms:
  Homo sapiens (human): CRIM1
  Mus musculus (house mouse): Crim1
  Caenorhabditis elegans (nematode): crm-1
  Rattus norvegicus (rat): Crim1
  Danio rerio (zebrafish): 141378483, crim1

References:
  Kolle G et al. CRIM1, a novel gene encoding a cysteine-rich repeat protein, is developmentally regulated and implicated in vertebrate CNS development and organogenesis. Mech Dev 90:181-93 (2000) PMID:10642437
